Hamartoma Syndrome, Multiple
Organism: Homo sapiens
Source: DisGeNet, disease

Members (9):
AKT1, FGFR2, KLLN, PIK3CA, PTEN, SDHB, SDHC, SDHD, SEC23B